Isopentenyl diphosphate biosynthesis via DXP pathway in Rhodococcus erythropolis (strain PR4 / NBRC 100887)

Class: Isoprenoid biosynthesis

Sub-pathway: isopentenyl diphosphate from 1-deoxy-D-xylulose 5-phosphate
Step 2 of 6: 2-C-methyl-D-erythritol 4-phosphate cytidylyltransferase, gene ispD (RER_06870), UniProt C0ZPR7, EC 2.7.7.60
  2-C-methyl-D-erythritol 4-phosphate + CTP + H(+) = 4-CDP-2-C-methyl-D-erythritol + diphosphate [RHEA:13429]
  Function: Catalyzes the formation of 4-diphosphocytidyl-2-C-methyl-D-erythritol from CTP and 2-C-methyl-D-erythritol 4-phosphate (MEP).
  Evidence for the pathway: by sequence model
Step 4 of 6: 2-C-methyl-D-erythritol 2,4-cyclodiphosphate synthase, gene ispF (RER_06880), UniProt C0ZPR8, EC 4.6.1.12
  4-CDP-2-C-methyl-D-erythritol 2-phosphate = 2-C-methyl-D-erythritol 2,4-cyclic diphosphate + CMP [RHEA:23864]
  Cofactors: a divalent metal cation
  Function: Involved in the biosynthesis of isopentenyl diphosphate (IPP) and dimethylallyl diphosphate (DMAPP), two major building blocks of isoprenoid compounds. Catalyzes the conversion of 4-diphosphocytidyl-2-C-methyl-D-erythritol 2-phosphate (CDP-ME2P) to 2-C-methyl-D-erythritol 2,4-cyclodiphosphate (ME-CPP) with a corresponding release of cytidine 5-monophosphate (CMP).
  Evidence for the pathway: by sequence model
Step 6 of 6: 4-hydroxy-3-methylbut-2-enyl diphosphate reductase, gene ispH (RER_42340), UniProt C1A2V7, EC 1.17.7.4
  isopentenyl diphosphate + 2 oxidized [2Fe-2S]-[ferredoxin] + H2O = (2E)-4-hydroxy-3-methylbut-2-enyl diphosphate + 2 reduced [2Fe-2S]-[ferredoxin] + 2 H(+) [RHEA:24488]
  dimethylallyl diphosphate + 2 oxidized [2Fe-2S]-[ferredoxin] + H2O = (2E)-4-hydroxy-3-methylbut-2-enyl diphosphate + 2 reduced [2Fe-2S]-[ferredoxin] + 2 H(+) [RHEA:24825]
  Cofactors: [4Fe-4S] cluster
  Evidence for the pathway: by sequence model
